Reaction: 3 oxo 4Z hexadecenyl CoA (MNXM1091889) + CoA (MNXM727276) = Cis tetradec 2 enoyl CoATetradecenoyl CoA n C141 2Z CoA (MNXM1094270) + acetyl-CoA (MNXM1104266)
Not balanced or not checked.
Compounds:
- 3 oxo 4Z hexadecenyl CoA (MNXM1091889; biggM:3ohdd4coa)
- CoA (MNXM727276; chebi:57287), C21H32N7O16P3S, charge -4, SMILES CC(C)(COP(=O)([O-])OP(=O)([O-])OC[C@H]1O[C@@H](N2C=NC3=C2N=CN=C3N)[C@H](O)[C@@H]1OP(=O)([O-])[O-])[C@@H](O)C(=O)NCCC(=O)NCCS
- Cis tetradec 2 enoyl CoATetradecenoyl CoA n C141 2Z CoA (MNXM1094270; biggM:tde_2Z_coa)
- acetyl-CoA (MNXM1104266; chebi:57288), C23H34N7O17P3S, charge -4, SMILES CC(=O)SCCNC(=O)CCNC(=O)[C@H](O)C(C)(C)COP(=O)([O-])OP(=O)([O-])OC[C@H]1O[C@@H](N2C=NC3=C2N=CN=C3N)[C@H](O)[C@@H]1OP(=O)([O-])[O-]

The same reaction in each source database:
- BiGG: Acetyl-CoA + Cis tetradec 2 enoyl CoATetradecenoyl CoA  n C141 2Z CoA = Coenzyme A + 3 oxo  4Z  hexadecenyl CoA

Names: Acetyl CoA C acyltransferase cis tetradec 2 enoyl CoA

Source identifiers: BiGG KAT28
MetaNetX MNXR159069
